Drug group: UGT1A1 substrate
KEGG drug group DG03183

Class
Metabolizing enzyme substrate
DG02924  UGT substrate

Members
D11051  Vericiguat (JAN/USAN/INN)  <JP/US>
Acoramidis
D11972  Acoramidis (USAN)
D11973  Acoramidis hydrochloride (JAN/USAN)  <JP/US>
D11441  Aprocitentan (USAN/INN)  <US>
D01966  Ezetimibe (JAN/USP/INN)  <JP/US>
Raltegravir
D06676  Raltegravir (INN)
D07133  Raltegravir potassium (JAN/USAN)  <JP/US>
Dolutegravir
D10066  Dolutegravir (USAN)
D10113  Dolutegravir sodium (JAN/USAN)  <JP/US>
Cabotegravir
D10548  Cabotegravir (JAN/USAN/INN)  <JP/US>
D10549  Cabotegravir sodium (JAN/USAN)  <JP/US>
D10600  Dolutegravir, abacavir and lamivudine  <JP/US>
D11282  Dolutegravir sodium and rilpivirine hydrochloride  <JP/US>
Tecovirimat
D09390  Tecovirimat (USAN/INN)
D11557  Tecovirimat hydrate (JAN)  <JP/US>
Lenacapavir
D12161  Lenacapavir (USAN/INN)
D12162  Lenacapavir sodium (JAN/USAN)  <JP/US>
Irinotecan
D08086  Irinotecan (INN)
D01061  Irinotecan hydrochloride (USP); Irinotecan hydrochloride hydrate (JP18)  <JP/US>
D10642  Irinotecan sucrosofate (USAN)
Selumetinib
D09666  Selumetinib (USAN/INN)
D10024  Selumetinib sulfate (JAN/USAN)  <JP/US>
D10985  Sacituzumab govitecan (USAN/INN); Sacituzumab govitecan (genetical recombination) (JAN)  <JP/US>
D08870  Belinostat (USAN/INN)  <US>
Olodaterol
D10145  Olodaterol (USAN/INN)
D10020  Olodaterol hydrochloride (JAN/USAN)  <US>
D03669  Deferasirox (JAN/USAN/INN)  <JP/US>
D11966  Cabotegravir and rilpivirine  <US>
